Transport, extracellular in Cricetulus griseus (part 3 of 5)
Subsystem of iCHOv1_DG44, a genome-scale metabolic model of Cricetulus griseus. It holds 773 reactions and 134 genes.
The model file names no subsystems; reactions are grouped by the subsystem or pathway that their identifiers have in BiGG, VMH, KEGG or MetaCyc, so a group may be only a fragment of its pathway.

236. DOPAt4 LPAREN 2 RPAREN r (DOPAt4_2_r)
   Dopamine [extracellular space] + 2 Sodium [extracellular space] ⇌ Dopamine [cytosol] + 2 Sodium [cytosol]
   Genes: Slc6a2 or LOC100774258

237. Dopamine uniport (DOPAtu)
   Dopamine [extracellular space] ⇌ Dopamine [cytosol]
   Genes: Slc22a2

238. Resistance-Nodulation-Cell Division (RND) TCDB:2.A.60.1.2 (r2313)
   Arachidonic acid [extracellular space] + Reduced glutathione [cytosol] + Bicarbonate [cytosol] ⇌ Arachidonic acid [cytosol] + Reduced glutathione [extracellular space] + Bicarbonate [extracellular space]

239. Fatty acid transport via diffusion (ARACHDt2)
   Arachidonic acid [extracellular space] ⇌ Arachidonic acid [cytosol]

240. ATP-binding Cassette (ABC) TCDB:3.A.1.211.1 (r1514)
   Arachidonic acid [cytosol] + ATP [cytosol] + H2O [cytosol] → ADP [cytosol] + Arachidonic acid [extracellular space] + H+ [cytosol] + Phosphate [cytosol]

241. Resistance-Nodulation-Cell Division (RND) TCDB:2.A.60.1.2 (r2314)
   Reduced glutathione [cytosol] + Bicarbonate [cytosol] + Leukotriene D4 ER [extracellular space] ⇌ Reduced glutathione [extracellular space] + Bicarbonate [extracellular space] + Leukotriene D4 ER [cytosol]

242. Resistance-Nodulation-Cell Division (RND) TCDB:2.A.60.1.2 (r2316)
   Reduced glutathione [cytosol] + Bicarbonate [cytosol] + Leukotriene A4 cytosol [extracellular space] ⇌ Reduced glutathione [extracellular space] + Bicarbonate [extracellular space] + Leukotriene A4 cytosol [cytosol]

243. Resistance-Nodulation-Cell Division (RND) TCDB:2.A.60.1.2 (r2317)
   Reduced glutathione [cytosol] + Bicarbonate [cytosol] + Leukotriene B4(1-) [extracellular space] ⇌ Reduced glutathione [extracellular space] + Bicarbonate [extracellular space] + Leukotriene B4(1-) [cytosol]

244. Resistance-Nodulation-Cell Division (RND) TCDB:2.A.60.1.2 (r2318)
   Reduced glutathione [cytosol] + Bicarbonate [cytosol] + Leukotriene F4 cytosol [extracellular space] ⇌ Reduced glutathione [extracellular space] + Bicarbonate [extracellular space] + Leukotriene F4 cytosol [cytosol]

245. Resistance-Nodulation-Cell Division (RND) TCDB:2.A.60.1.2 (r2319)
   Prostaglandin A1(1-) [extracellular space] + Reduced glutathione [cytosol] + Bicarbonate [cytosol] ⇌ Prostaglandin A1(1-) [cytosol] + Reduced glutathione [extracellular space] + Bicarbonate [extracellular space]

246. Organic anion transporter 5 Utilized transport (r2354)
   Prostaglandin A1(1-) [extracellular space] ⇌ Prostaglandin A1(1-) [cytosol]

247. Resistance-Nodulation-Cell Division (RND) TCDB:2.A.60.1.2 (r2320)
   Prostaglandin A2 [extracellular space] + Reduced glutathione [cytosol] + Bicarbonate [cytosol] ⇌ Prostaglandin A2 [cytosol] + Reduced glutathione [extracellular space] + Bicarbonate [extracellular space]

248. Organic anion transporter 5 Utilized transport (r2355)
   Prostaglandin A2 [extracellular space] ⇌ Prostaglandin A2 [cytosol]

249. Resistance-Nodulation-Cell Division (RND) TCDB:2.A.60.1.2 (r2321)
   Prostaglandin-b1 [extracellular space] + Reduced glutathione [cytosol] + Bicarbonate [cytosol] ⇌ Prostaglandin-b1 [cytosol] + Reduced glutathione [extracellular space] + Bicarbonate [extracellular space]

250. Organic anion transporter 5 Utilized transport (r2356)
   Prostaglandin-b1 [extracellular space] ⇌ Prostaglandin-b1 [cytosol]

251. Resistance-Nodulation-Cell Division (RND) TCDB:2.A.60.1.2 (r2322)
   Prostaglandin-b2 [extracellular space] + Reduced glutathione [cytosol] + Bicarbonate [cytosol] ⇌ Prostaglandin-b2 [cytosol] + Reduced glutathione [extracellular space] + Bicarbonate [extracellular space]

252. Organic anion transporter 5 Utilized transport (r2357)
   Prostaglandin-b2 [extracellular space] ⇌ Prostaglandin-b2 [cytosol]

253. Resistance-Nodulation-Cell Division (RND) TCDB:2.A.60.1.2 (r2323)
   Prostaglandin C1(1-) [extracellular space] + Reduced glutathione [cytosol] + Bicarbonate [cytosol] ⇌ Prostaglandin C1(1-) [cytosol] + Reduced glutathione [extracellular space] + Bicarbonate [extracellular space]

254. Organic anion transporter 5 Utilized transport (r2358)
   Prostaglandin C1(1-) [extracellular space] ⇌ Prostaglandin C1(1-) [cytosol]

255. Resistance-Nodulation-Cell Division (RND) TCDB:2.A.60.1.2 (r2324)
   Prostaglandin-c2 [extracellular space] + Reduced glutathione [cytosol] + Bicarbonate [cytosol] ⇌ Prostaglandin-c2 [cytosol] + Reduced glutathione [extracellular space] + Bicarbonate [extracellular space]

256. Organic anion transporter 5 Utilized transport (r2359)
   Prostaglandin-c2 [extracellular space] ⇌ Prostaglandin-c2 [cytosol]

257. Resistance-Nodulation-Cell Division (RND) TCDB:2.A.60.1.2 (r2325)
   Prostaglandin-d1 [extracellular space] + Reduced glutathione [cytosol] + Bicarbonate [cytosol] ⇌ Prostaglandin-d1 [cytosol] + Reduced glutathione [extracellular space] + Bicarbonate [extracellular space]

258. Organic anion transporter 5 Utilized transport (r2360)
   Prostaglandin-d1 [extracellular space] ⇌ Prostaglandin-d1 [cytosol]

259. Resistance-Nodulation-Cell Division (RND) TCDB:2.A.60.1.2 (r2326)
   Reduced glutathione [cytosol] + Bicarbonate [cytosol] + Prostaglandin D2 [extracellular space] ⇌ Reduced glutathione [extracellular space] + Bicarbonate [extracellular space] + Prostaglandin D2 [cytosol]

260. Resistance-Nodulation-Cell Division (RND) TCDB:2.A.60.1.2 (r2327)
   Prostaglandin-d3 [extracellular space] + Reduced glutathione [cytosol] + Bicarbonate [cytosol] ⇌ Prostaglandin-d3 [cytosol] + Reduced glutathione [extracellular space] + Bicarbonate [extracellular space]

261. Organic anion transporter 5 Utilized transport (r2362)
   Prostaglandin-d3 [extracellular space] ⇌ Prostaglandin-d3 [cytosol]

262. Resistance-Nodulation-Cell Division (RND) TCDB:2.A.60.1.2 (r2328)
   Reduced glutathione [cytosol] + Bicarbonate [cytosol] + Prostaglandin E1 [extracellular space] ⇌ Reduced glutathione [extracellular space] + Bicarbonate [extracellular space] + Prostaglandin E1 [cytosol]

263. Resistance-Nodulation-Cell Division (RND) TCDB:2.A.60.1.2 (r2329)
   Prostaglandin E3 [extracellular space] + Reduced glutathione [cytosol] + Bicarbonate [cytosol] ⇌ Prostaglandin E3 [cytosol] + Reduced glutathione [extracellular space] + Bicarbonate [extracellular space]

264. Organic anion transporter 5 Utilized transport (r2364)
   Prostaglandin E3 [extracellular space] ⇌ Prostaglandin E3 [cytosol]

265. Resistance-Nodulation-Cell Division (RND) TCDB:2.A.60.1.2 (r2330)
   Prostaglandin-f1alpha [extracellular space] + Reduced glutathione [cytosol] + Bicarbonate [cytosol] ⇌ Prostaglandin-f1alpha [cytosol] + Reduced glutathione [extracellular space] + Bicarbonate [extracellular space]

266. Organic anion transporter 5 Utilized transport (r2365)
   Prostaglandin-f1alpha [extracellular space] ⇌ Prostaglandin-f1alpha [cytosol]

267. Resistance-Nodulation-Cell Division (RND) TCDB:2.A.60.1.14 (r2194)
   Reduced glutathione [cytosol] + Bicarbonate [cytosol] + L-Thyroxine [extracellular space] ⇌ Reduced glutathione [extracellular space] + Bicarbonate [extracellular space] + L-Thyroxine [cytosol]

268. Resistance-Nodulation-Cell Division (RND) TCDB:2.A.60.1.14 (r2195)
   Reduced glutathione [cytosol] + Bicarbonate [cytosol] + Triiodothyronine [extracellular space] ⇌ Reduced glutathione [extracellular space] + Bicarbonate [extracellular space] + Triiodothyronine [cytosol]

269. Resistance-Nodulation-Cell Division (RND) TCDB:2.A.60.1.2 (r2332)
   Prostaglandin-f2beta [extracellular space] + Reduced glutathione [cytosol] + Bicarbonate [cytosol] ⇌ Prostaglandin-f2beta [cytosol] + Reduced glutathione [extracellular space] + Bicarbonate [extracellular space]

270. Organic anion transporter 5 Utilized transport (r2366)
   Prostaglandin-f2beta [extracellular space] ⇌ Prostaglandin-f2beta [cytosol]

271. Resistance-Nodulation-Cell Division (RND) TCDB:2.A.60.1.2 (r2334)
   Reduced glutathione [cytosol] + Bicarbonate [cytosol] + Prostaglandin H2 [extracellular space] ⇌ Reduced glutathione [extracellular space] + Bicarbonate [extracellular space] + Prostaglandin H2 [cytosol]

272. Resistance-Nodulation-Cell Division (RND) TCDB:2.A.60.1.2 (r2335)
   Reduced glutathione [cytosol] + Bicarbonate [cytosol] + Prostaglandin I2 [extracellular space] ⇌ Reduced glutathione [extracellular space] + Bicarbonate [extracellular space] + Prostaglandin I2 [cytosol]

273. Resistance-Nodulation-Cell Division (RND) TCDB:2.A.60.1.14 (r2197)
   Reduced glutathione [cytosol] + Bicarbonate [cytosol] + Prostaglandin E2 [extracellular space] ⇌ Reduced glutathione [extracellular space] + Bicarbonate [extracellular space] + Prostaglandin E2 [cytosol]

274. Resistance-Nodulation-Cell Division (RND) TCDB:2.A.60.1.5 (r2198)
   Reduced glutathione [cytosol] + Bicarbonate [cytosol] + Leukotriene C4 ER [extracellular space] ⇌ Reduced glutathione [extracellular space] + Bicarbonate [extracellular space] + Leukotriene C4 ER [cytosol]

275. Resistance-Nodulation-Cell Division (RND) TCDB:2.A.60.1.5 (r2201)
   Reduced glutathione [cytosol] + Bicarbonate [cytosol] + Leukotriene E4 cytosol [extracellular space] ⇌ Reduced glutathione [extracellular space] + Bicarbonate [extracellular space] + Leukotriene E4 cytosol [cytosol]

276. Bicarbonate transport (HCl/NaHCO3 exchange) (2 HCO3) (NAHCO3_HCLt2)
   Chloride [cytosol] + H+ [cytosol] + 2 Bicarbonate [extracellular space] + Sodium [extracellular space] ⇌ Chloride [extracellular space] + H+ [extracellular space] + 2 Bicarbonate [cytosol] + Sodium [cytosol]

277. Chloride transport via bicarbonate countertransport (2:1) (CLHCO3tex2)
   2 Chloride [extracellular space] + Bicarbonate [cytosol] → 2 Chloride [cytosol] + Bicarbonate [extracellular space]
   Genes: Slc26a3

278. K+-Cl- cotransporter (NH4+) (KCC2t)
   Chloride [extracellular space] + Ammonium [extracellular space] ⇌ Chloride [cytosol] + Ammonium [cytosol]
   Genes: Slc12a4 or Slc12a7 or Slc12a6 or Slc12a5

279. K+-Cl- cotransport (KCCt)
   Chloride [extracellular space] + Potassium [extracellular space] ⇌ Chloride [cytosol] + Potassium [cytosol]
   Genes: Slc12a4 or Slc12a7 or Slc12a6 or Slc12a5

280. GLYt7 LPAREN 211 RPAREN r (GLYt7_211_r)
   Chloride [extracellular space] + Glycine [extracellular space] + 2 Sodium [extracellular space] ⇌ Chloride [cytosol] + Glycine [cytosol] + 2 Sodium [cytosol]
   Genes: Slc6a9

281. GLYt7 LPAREN 311 RPAREN r (GLYt7_311_r)
   Chloride [extracellular space] + Glycine [extracellular space] + 3 Sodium [extracellular space] ⇌ Chloride [cytosol] + Glycine [cytosol] + 3 Sodium [cytosol]
   Genes: Slc6a5

282. Bicarbonate transport (Cl-/HCO3- exchange) (HCO3_CLt)
   Chloride [cytosol] + Bicarbonate [extracellular space] ⇌ Chloride [extracellular space] + Bicarbonate [cytosol]
   Genes: Slc4a2 or Slc4a9 or Slc4a1 or Slc4a3

283. Transport of taurine into the intestinal cells by beta transport system (TAUBETAtc)
   Chloride [extracellular space] + 2 Sodium [extracellular space] + Taurine [extracellular space] → Chloride [cytosol] + 2 Sodium [cytosol] + Taurine [cytosol]
   Genes: Slc6a6

284. TAURt4 LPAREN 2 RPAREN r (TAURt4_2_r)
   2 Sodium [extracellular space] + Taurine [extracellular space] ⇌ 2 Sodium [cytosol] + Taurine [cytosol]
   Genes: Slc6a6

285. Taurine transport (TAURt)
   Taurine [cytosol] → Taurine [extracellular space]

286. Transport of taurine into the intestinal cells by PAT1 (TAUPAT1c)
   H+ [extracellular space] + Taurine [extracellular space] → H+ [cytosol] + Taurine [cytosol]

287. Transport of L-OH-Proline by the apical IMINO amino acid transporters in kidney and intestine (4OHPROIMINOtc)
   Trans 4 Hydroxy L proline [extracellular space] + Chloride [extracellular space] + 2 Sodium [extracellular space] → Trans 4 Hydroxy L proline [cytosol] + Chloride [cytosol] + 2 Sodium [cytosol]

288. Exit of hydroxy-proline across the basolateral surface of enterocytes (4HPROLTASCT1)
   Trans 4 Hydroxy L proline [cytosol] + L-Alanine [extracellular space] + Sodium [extracellular space] → Trans 4 Hydroxy L proline [extracellular space] + L-Alanine [cytosol] + Sodium [cytosol]
   Genes: Slc1a4

289. Transport of trans-4-hydroxy-L-proline (4HPRO_LTte)
   Trans 4 Hydroxy L proline [extracellular space] ⇌ Trans 4 Hydroxy L proline [mitochondria]

290. L-alanine/L-cysteine Na-dependent exchange (Cys-L in) (CYSALANaEx)
   L-Alanine [cytosol] + L-Cysteine [extracellular space] + Sodium [extracellular space] → L-Alanine [extracellular space] + L-Cysteine [cytosol] + Sodium [cytosol]
   Genes: Slc1a4 or Slc1a5

291. L-alanine/L-asparagine Na-dependent exchange (Ala-L in) (ALAASNNaEx)
   L-Alanine [extracellular space] + L-Asparagine [cytosol] + Sodium [extracellular space] → L-Alanine [cytosol] + L-Asparagine [extracellular space] + Sodium [cytosol]
   Genes: Slc1a5

292. L-alanine/L-serine Na-dependent exchange (Ser-L in) (SERALANaEx)
   L-Alanine [cytosol] + Sodium [extracellular space] + L-Serine [extracellular space] → L-Alanine [extracellular space] + Sodium [cytosol] + L-Serine [cytosol]
   Genes: Slc1a4 or Slc1a5

293. L-alanine/L-cysteine Na-dependent exchange (Ala-L in) (ALACYSNaEx)
   L-Alanine [extracellular space] + L-Cysteine [cytosol] + Sodium [extracellular space] → L-Alanine [cytosol] + L-Cysteine [extracellular space] + Sodium [cytosol]
   Genes: Slc1a4 or Slc1a5

294. L-alanine/L-glutamine Na-dependent exchange (Gln-L in) (GLNALANaEx)
   L-Alanine [cytosol] + L-Glutamine [extracellular space] + Sodium [extracellular space] → L-Alanine [extracellular space] + L-Glutamine [cytosol] + Sodium [cytosol]
   Genes: Slc1a5

295. L-alanine/L-glutamine Na-dependent exchange (Ala-L in) (ALAGLNNaEx)
   L-Alanine [extracellular space] + L-Glutamine [cytosol] + Sodium [extracellular space] → L-Alanine [cytosol] + L-Glutamine [extracellular space] + Sodium [cytosol]
   Genes: Slc1a5

296. L alanine reversible transport via proton symport (ALAt2r)
   L-Alanine [extracellular space] + H+ [extracellular space] ⇌ L-Alanine [cytosol] + H+ [cytosol]
   Genes: LOC100765800 or LOC100766093

297. L-alanine/L-asparagine Na-dependent exchange (Asn-L in) (ASNALANaEx)
   L-Alanine [cytosol] + L-Asparagine [extracellular space] + Sodium [extracellular space] → L-Alanine [extracellular space] + L-Asparagine [cytosol] + Sodium [cytosol]
   Genes: Slc1a5

298. L-alanine/L-serine Na-dependent exchange (Ala-L in) (ALASERNaEx)
   L-Alanine [extracellular space] + Sodium [extracellular space] + L-Serine [cytosol] → L-Alanine [cytosol] + Sodium [cytosol] + L-Serine [extracellular space]
   Genes: Slc1a4 or Slc1a5

299. L-alanine/L-threonine Na-dependent exchange (Thr-L in) (THRALANaEx)
   L-Alanine [cytosol] + Sodium [extracellular space] + L-Threonine [extracellular space] → L-Alanine [extracellular space] + Sodium [cytosol] + L-Threonine [cytosol]
   Genes: Slc1a4 or Slc1a5

300. Alanine-Sodium symporter (ALAt4)
   L-Alanine [extracellular space] + Sodium [extracellular space] → L-Alanine [cytosol] + Sodium [cytosol]
   Genes: Slc38a1 or Slc38a2 or Slc38a4 or Slc6a14 or Slc6a15 or Slc6a17 or Slc6a18 or Slc6a19

301. Transport of L-Cystine into the cell in exchange for L-Alanine by b0,+AT transporter at the apical surfaces of the membranes of small intestine and renal cells. (CYSTALArBATtc)
   L-Alanine [cytosol] + L Cystine [extracellular space] → L-Alanine [extracellular space] + L Cystine [cytosol]

302. L-alanine/L-threonine Na-dependent exchange (Ala-L in) (ALATHRNaEx)
   L-Alanine [extracellular space] + Sodium [extracellular space] + L-Threonine [cytosol] → L-Alanine [cytosol] + Sodium [cytosol] + L-Threonine [extracellular space]
   Genes: Slc1a4 or Slc1a5

303. Transport of L-Ornithine into the cell in exchange for L-Alanine by b0,+AT transporter at the apical surfaces of the membranes of small intestine and renal cells. (ORNALArBATtc)
   L-Alanine [cytosol] + Ornithine [extracellular space] → L-Alanine [extracellular space] + Ornithine [cytosol]

304. Transport of L-Alanine into the intestinal cells by ATB0 transporter (ALAATB0tc)
   L-Alanine [extracellular space] + Chloride [extracellular space] + 2 Sodium [extracellular space] → L-Alanine [cytosol] + Chloride [cytosol] + 2 Sodium [cytosol]

305. Transport of Alanine by y+LAT1 or y+LAT2 with co-transporter of h in small intestine and kidney (ALAyLATthc)
   L-Alanine [extracellular space] + L-Arginine [cytosol] + H+ [extracellular space] → L-Alanine [cytosol] + L-Arginine [extracellular space] + H+ [cytosol]

306. L-arginine transport in via sodium symport (ARGt4)
   L-Arginine [extracellular space] + Sodium [extracellular space] → L-Arginine [cytosol] + Sodium [cytosol]
   Genes: Slc6a14

307. ARGtiDF (ARGt5r)
   L-Arginine [extracellular space] ⇌ L-Arginine [cytosol]
   Genes: Slc7a1 or Slc7a2 or Slc7a3

308. Transport of Histidine by y+LAT1 or y+LAT2 with co-transporter of h in small intestine and kidney (HISyLATthc)
   L-Arginine [cytosol] + H+ [extracellular space] + L-Histidine [extracellular space] → L-Arginine [extracellular space] + H+ [cytosol] + L-Histidine [cytosol]

309. Arginine/Lysine exchanger (Arg in) (ARGLYSex)
   L-Arginine [extracellular space] + L-Lysine [cytosol] → L-Arginine [cytosol] + L-Lysine [extracellular space]
   Genes: Slc3a2 and Slc7a6

310. Transport of Glutamine by y+LAT1 or y+LAT2 with co-transporter of h in small intestine and kidney (GLNyLATthc)
   L-Arginine [cytosol] + L-Glutamine [extracellular space] + H+ [extracellular space] → L-Arginine [extracellular space] + L-Glutamine [cytosol] + H+ [cytosol]

311. Transport of L-Arginine into the intestinal cells by ATB0 transporter (ARGATB0tc)
   L-Arginine [extracellular space] + Chloride [extracellular space] + 2 Sodium [extracellular space] → L-Arginine [cytosol] + Chloride [cytosol] + 2 Sodium [cytosol]

312. Transport of Leucine by y+LAT1 or y+LAT2 with co-transporter of h in small intestine and kidney (LEUyLAThtc)
   L-Arginine [cytosol] + H+ [extracellular space] + L-Leucine [extracellular space] → L-Arginine [extracellular space] + H+ [cytosol] + L-Leucine [cytosol]

313. Methionine/Leucine exchange (Met in) (METLEUex)
   L-Leucine [cytosol] + L-Methionine [extracellular space] → L-Leucine [extracellular space] + L-Methionine [cytosol]
   Genes: Slc3a2 and Slc7a5

314. Transport of L-Leucine into the intestinal cells by ATB0 transporter (LEUATB0tc)
   Chloride [extracellular space] + L-Leucine [extracellular space] + 2 Sodium [extracellular space] → Chloride [cytosol] + L-Leucine [cytosol] + 2 Sodium [cytosol]

315. Transport of 3,4-Dihydroxy-L-phenylalanine by LAT1 in association with 4F2hc, across the apical surface of the memebranes. (34DHPHELAT1tc)
   3,4-Dihydroxy-L-phenylalanine [extracellular space] + L-Leucine [cytosol] → 3,4-Dihydroxy-L-phenylalanine [cytosol] + L-Leucine [extracellular space]

316. 3,4-Dihydroxy-L-phenylalanine transport (34DHPHEt)
   3,4-Dihydroxy-L-phenylalanine [extracellular space] ⇌ 3,4-Dihydroxy-L-phenylalanine [cytosol]
   Genes: Slc16a10

317. Transport of L-Cystine into the cell in exchange for L-Leucine by b0,+AT transporter at the apical surfaces of the membranes of small intestine and renal cells. (CYSTLEUrBATtc)
   L Cystine [extracellular space] + L-Leucine [cytosol] → L Cystine [cytosol] + L-Leucine [extracellular space]

318. Hydrolysis of leucylglycine (LEUGLYHYc), EC 3.4.11.1
   H2O + Leucylglycine ⇌ Glycine + L-Leucine  (cytosol)

319. Glycine reversible transport via proton symport (GLYt2r)
   Glycine [extracellular space] + H+ [extracellular space] ⇌ Glycine [cytosol] + H+ [cytosol]
   Genes: LOC100765800 or LOC100766093

320. Transport of Glycine into the cell coupled with co-transport with Sodium and counter transport with proton by SNAT5 transporter. (GLYSNAT5tc)
   Glycine [extracellular space] + H+ [cytosol] + Sodium [extracellular space] ⇌ Glycine [cytosol] + H+ [extracellular space] + Sodium [cytosol]

321. Transport of L-Ornithine into the cell in exchange for L-Leucine by b0,+AT transporter at the apical surfaces of the membranes of small intestine and renal cells. (ORNLEUrBATtc)
   L-Leucine [cytosol] + Ornithine [extracellular space] → L-Leucine [extracellular space] + Ornithine [cytosol]

322. Transport of L-Histidine by y+LAT1 or y+LAT2 transporters in small intestine and kidney (HISyLATtc)
   L-Arginine [cytosol] + L-Histidine [extracellular space] + Sodium [extracellular space] → L-Arginine [extracellular space] + L-Histidine [cytosol] + Sodium [cytosol]

323. Transport of Methionine by y+LAT1 or y+LAT2 with co-transporter of h in small intestine and kidney (METyLATthc)
   L-Arginine [cytosol] + H+ [extracellular space] + L-Methionine [extracellular space] → L-Arginine [extracellular space] + H+ [cytosol] + L-Methionine [cytosol]

324. Transport of Phenylalanine by y+LAT1 or y+LAT2 with co-transporter of h in small intestine and kidney (PHEyLATthc)
   L-Arginine [cytosol] + H+ [extracellular space] + L-Phenylalanine [extracellular space] → L-Arginine [extracellular space] + H+ [cytosol] + L-Phenylalanine [cytosol]

325. L-glutamine/L-asparagine Na-dependent exchange (Asn-L in) (ASNGLNNaEx)
   L-Asparagine [extracellular space] + L-Glutamine [cytosol] + Sodium [extracellular space] → L-Asparagine [cytosol] + L-Glutamine [extracellular space] + Sodium [cytosol]
   Genes: Slc1a5

326. L-cysteine/L-asparagine Na-dependent exchange (Cys-L in) (CYSASNNaEx)
   L-Asparagine [cytosol] + L-Cysteine [extracellular space] + Sodium [extracellular space] → L-Asparagine [extracellular space] + L-Cysteine [cytosol] + Sodium [cytosol]
   Genes: Slc1a5

327. L-serine/L-asparagine Na-dependent exchange (Asn-L in) (ASNSERNaEx)
   L-Asparagine [extracellular space] + Sodium [extracellular space] + L-Serine [cytosol] → L-Asparagine [cytosol] + Sodium [cytosol] + L-Serine [extracellular space]
   Genes: Slc1a5

328. L-glutamine/L-asparagine Na-dependent exchange (Gln-L in) (GLNASNNaEx)
   L-Asparagine [cytosol] + L-Glutamine [extracellular space] + Sodium [extracellular space] → L-Asparagine [extracellular space] + L-Glutamine [cytosol] + Sodium [cytosol]
   Genes: Slc1a5

329. L-asparagine transport in via sodium symport (ASNt4)
   L-Asparagine [extracellular space] + Sodium [extracellular space] → L-Asparagine [cytosol] + Sodium [cytosol]
   Genes: Slc38a1 or Slc38a2 or Slc38a4 or Slc6a14 or Slc6a15 or Slc6a17 or Slc6a18 or Slc6a19

330. L-serine/L-asparagine Na-dependent exchange (Ser-L in) (SERASNNaEx)
   L-Asparagine [cytosol] + Sodium [extracellular space] + L-Serine [extracellular space] → L-Asparagine [extracellular space] + Sodium [cytosol] + L-Serine [cytosol]
   Genes: Slc1a5

331. L-threonine/L-asparagine Na-dependent exchange (Asn-L in) (ASNTHRNaEx)
   L-Asparagine [extracellular space] + Sodium [extracellular space] + L-Threonine [cytosol] → L-Asparagine [cytosol] + Sodium [cytosol] + L-Threonine [extracellular space]
   Genes: Slc1a5 or Slc1a4

332. L-threonine/L-asparagine Na-dependent exchange (Thr-L in) (THRASNNaEx)
   L-Asparagine [cytosol] + Sodium [extracellular space] + L-Threonine [extracellular space] → L-Asparagine [extracellular space] + Sodium [cytosol] + L-Threonine [cytosol]
   Genes: Slc1a5

333. L-cysteine/L-asparagine Na-dependent exchange (Asn-L in) (ASNCYSNaEx)
   L-Asparagine [extracellular space] + L-Cysteine [cytosol] + Sodium [extracellular space] → L-Asparagine [cytosol] + L-Cysteine [extracellular space] + Sodium [cytosol]
   Genes: Slc1a5

334. Major Facilitator(MFS) TCDB:2.A.1.44.1 (r2532)
   L-Asparagine [extracellular space] ⇌ L-Asparagine [cytosol]

335. L-cysteine/L-glutamine Na-dependent exchange (Cys-L in) (CYSGLNNaEx)
   L-Cysteine [extracellular space] + L-Glutamine [cytosol] + Sodium [extracellular space] → L-Cysteine [cytosol] + L-Glutamine [extracellular space] + Sodium [cytosol]
   Genes: Slc1a5

336. L-cysteine transport via diffusion (extracellular to cytosol) (CYStec)
   L-Cysteine [extracellular space] ⇌ L-Cysteine [cytosol]

337. L-cysteine/L-glutamine Na-dependent exchange (Gln-L in) (GLNCYSNaEx)
   L-Cysteine [cytosol] + L-Glutamine [extracellular space] + Sodium [extracellular space] → L-Cysteine [extracellular space] + L-Glutamine [cytosol] + Sodium [cytosol]
   Genes: Slc1a5

338. L-serine/L-cysteine Na-dependent exchange (Cys-L in) (CYSSERNaEx)
   L-Cysteine [extracellular space] + Sodium [extracellular space] + L-Serine [cytosol] → L-Cysteine [cytosol] + Sodium [cytosol] + L-Serine [extracellular space]
   Genes: Slc1a4 or Slc1a5

339. L-serine/L-cysteine Na-dependent exchange (Ser-L in) (SERCYSNaEx)
   L-Cysteine [cytosol] + Sodium [extracellular space] + L-Serine [extracellular space] → L-Cysteine [extracellular space] + Sodium [cytosol] + L-Serine [cytosol]
   Genes: Slc1a4 or Slc1a5

340. L-cysteine reversible transport via sodium symport (CYSt4)
   L-Cysteine [extracellular space] + Sodium [extracellular space] → L-Cysteine [cytosol] + Sodium [cytosol]
   Genes: Slc38a1 or Slc38a2 or Slc38a4 or Slc6a14 or Slc6a15 or Slc6a17 or Slc6a18 or Slc6a19

341. L-cysteine/L-threonine Na-dependent exchange (Thr-L in) (THRCYSNaEx)
   L-Cysteine [cytosol] + Sodium [extracellular space] + L-Threonine [extracellular space] → L-Cysteine [extracellular space] + Sodium [cytosol] + L-Threonine [cytosol]
   Genes: Slc1a4 or Slc1a5

342. L-cysteine/L-threonine Na-dependent exchange (Cys-L in) (CYSTHRNaEx)
   L-Cysteine [extracellular space] + Sodium [extracellular space] + L-Threonine [cytosol] → L-Cysteine [cytosol] + Sodium [cytosol] + L-Threonine [extracellular space]
   Genes: Slc1a4 or Slc1a5

343. Transport of L-Cysteine into the cell coupled with co-transport with Sodium and counter transport with proton by SNAT5 transporter. (CYSSNAT5tc)
   L-Cysteine [extracellular space] + H+ [cytosol] + Sodium [extracellular space] ⇌ L-Cysteine [cytosol] + H+ [extracellular space] + Sodium [cytosol]

344. L-threonine/L-glutamine Na-dependent exchange (Thr-L in) (THRGLNNaEx)
   L-Glutamine [cytosol] + Sodium [extracellular space] + L-Threonine [extracellular space] → L-Glutamine [extracellular space] + Sodium [cytosol] + L-Threonine [cytosol]
   Genes: Slc1a5

345. L-serine/L-glutamine Na-dependent exchange (Gln-L in) (GLNSERNaEx)
   L-Glutamine [extracellular space] + Sodium [extracellular space] + L-Serine [cytosol] → L-Glutamine [cytosol] + Sodium [cytosol] + L-Serine [extracellular space]
   Genes: Slc1a5

346. L-serine/L-glutamine Na-dependent exchange (Ser-L in) (SERGLNNaEx)
   L-Glutamine [cytosol] + Sodium [extracellular space] + L-Serine [extracellular space] → L-Glutamine [extracellular space] + Sodium [cytosol] + L-Serine [cytosol]
   Genes: Slc1a5

347. L-glutamine reversible transport via sodium symport (GLNt4)
   L-Glutamine [extracellular space] + Sodium [extracellular space] → L-Glutamine [cytosol] + Sodium [cytosol]
   Genes: Slc38a1 or Slc38a2 or Slc38a4 or Slc6a14 or Slc6a15 or Slc6a17 or Slc6a18 or Slc6a19

348. L-glutamine transport via diffusion (GLNt)
   L-Glutamine [extracellular space] ⇌ L-Glutamine [cytosol]

349. L-threonine/L-glutamine Na-dependent exchange (Gln-L in) (GLNTHRNaEx)
   L-Glutamine [extracellular space] + Sodium [extracellular space] + L-Threonine [cytosol] → L-Glutamine [cytosol] + Sodium [cytosol] + L-Threonine [extracellular space]
   Genes: Slc1a5

350. L-serine/L-threonine Na-dependent exchange (Thr-L in) (THRSERNaEx)
   Sodium [extracellular space] + L-Serine [cytosol] + L-Threonine [extracellular space] → Sodium [cytosol] + L-Serine [extracellular space] + L-Threonine [cytosol]
   Genes: Slc1a4 or Slc1a5

351. L-serine via sodium symport (SERt4)
   Sodium [extracellular space] + L-Serine [extracellular space] → Sodium [cytosol] + L-Serine [cytosol]
   Genes: Slc38a1 or Slc38a2 or Slc38a4 or Slc6a14 or Slc6a15 or Slc6a17 or Slc6a18 or Slc6a19

352. Major Facilitator(MFS) TCDB:2.A.1.44.1 (r2526)
   L-Serine [extracellular space] ⇌ L-Serine [cytosol]

353. L-serine/L-threonine Na-dependent exchange (Ser-L in) (SERTHRNaEx)
   Sodium [extracellular space] + L-Serine [extracellular space] + L-Threonine [cytosol] → Sodium [cytosol] + L-Serine [cytosol] + L-Threonine [extracellular space]
   Genes: Slc1a4 or Slc1a5

354. L-threonine  via sodium symport (THRt4)
   Sodium [extracellular space] + L-Threonine [extracellular space] → Sodium [cytosol] + L-Threonine [cytosol]
   Genes: Slc38a1 or Slc38a2 or Slc38a4 or Slc6a14 or Slc6a15 or Slc6a17 or Slc6a18 or Slc6a19

355. Major Facilitator(MFS) TCDB:2.A.1.44.1 (r2534)
   L-Threonine [extracellular space] ⇌ L-Threonine [cytosol]

356. Transport of L-Threonine into the intestinal cells by ATB0 transporter (THRATB0tc)
   Chloride [extracellular space] + 2 Sodium [extracellular space] + L-Threonine [extracellular space] → Chloride [cytosol] + 2 Sodium [cytosol] + L-Threonine [cytosol]

357. Transport of L-Serine into the intestinal cells by ATB0 transporter (SERATB0tc)
   Chloride [extracellular space] + 2 Sodium [extracellular space] + L-Serine [extracellular space] → Chloride [cytosol] + 2 Sodium [cytosol] + L-Serine [cytosol]

358. Transport of L-Glutamine into the intestinal cells by ATB0 transporter (GLNATB0tc)
   Chloride [extracellular space] + L-Glutamine [extracellular space] + 2 Sodium [extracellular space] → Chloride [cytosol] + L-Glutamine [cytosol] + 2 Sodium [cytosol]

359. Transport of L-Cysteine into the intestinal cells by ATB0 transporter (CYSATB0tc)
   Chloride [extracellular space] + L-Cysteine [extracellular space] + 2 Sodium [extracellular space] → Chloride [cytosol] + L-Cysteine [cytosol] + 2 Sodium [cytosol]

360. Transport of L-Asparagine into the intestinal cells by ATB0 transporter (ASNATB0tc)
   L-Asparagine [extracellular space] + Chloride [extracellular space] + 2 Sodium [extracellular space] → L-Asparagine [cytosol] + Chloride [cytosol] + 2 Sodium [cytosol]

361. L-lysine transport in via sodium symport (LYSt4)
   L-Lysine [extracellular space] + Sodium [extracellular space] → L-Lysine [cytosol] + Sodium [cytosol]
   Genes: Slc6a14

362. LYStiDF (LYSt5r)
   L-Lysine [extracellular space] ⇌ L-Lysine [cytosol]
   Genes: Slc7a1 or Slc7a2 or Slc7a3

363. Transport of L-Lysine into the intestinal cells by ATB0 transporter (LYSATB0tc)
   Chloride [extracellular space] + L-Lysine [extracellular space] + 2 Sodium [extracellular space] → Chloride [cytosol] + L-Lysine [cytosol] + 2 Sodium [cytosol]

364. Transport of beta alanine into the intestinal cells by beta transport system (BALABETAtc)
   Beta-Alanine [extracellular space] + Chloride [extracellular space] + 2 Sodium [extracellular space] → Beta-Alanine [cytosol] + Chloride [cytosol] + 2 Sodium [cytosol]

365. Amino acid transporter ATB0+ Facilitated diffusion (r0899)
   Beta-Alanine [cytosol] ⇌ Beta-Alanine [extracellular space]

366. Transport of L-Isoleucine into the intestinal cells by ATB0 transporter (ILEATB0tc)
   Chloride [extracellular space] + L-Isoleucine [extracellular space] + 2 Sodium [extracellular space] → Chloride [cytosol] + L-Isoleucine [cytosol] + 2 Sodium [cytosol]

367. Transport of L-Methionine into the intestinal cells by ATB0 transporter (METATB0tc)
   Chloride [extracellular space] + L-Methionine [extracellular space] + 2 Sodium [extracellular space] → Chloride [cytosol] + L-Methionine [cytosol] + 2 Sodium [cytosol]

368. Transport of L-Phenylalanine into the intestinal cells by ATB0 transporter (PHEATB0tc)
   Chloride [extracellular space] + 2 Sodium [extracellular space] + L-Phenylalanine [extracellular space] → Chloride [cytosol] + 2 Sodium [cytosol] + L-Phenylalanine [cytosol]

369. Transport of L-Proline by the apical IMINO amino acid transporters in kidney and intestine (PROIMINOtc)
   Chloride [extracellular space] + 2 Sodium [extracellular space] + L-Proline [extracellular space] → Chloride [cytosol] + 2 Sodium [cytosol] + L-Proline [cytosol]

370. Aspartate intake by system ASCT-1 transporter (ASPPROASCT1)
   L-Aspartate [extracellular space] + Sodium [extracellular space] + L-Proline [cytosol] → L-Aspartate [cytosol] + Sodium [cytosol] + L-Proline [extracellular space]
   Genes: Slc1a4

371. Diffusion of aspartate into blood (ASPte)
   L-Aspartate [cytosol] ⇌ L-Aspartate [extracellular space]

372. L proline reversible transport via proton symport (PROt2r)
   H+ [extracellular space] + L-Proline [extracellular space] ⇌ H+ [cytosol] + L-Proline [cytosol]
   Genes: LOC100765800 or LOC100766093

373. Glutamate intake by system ASCT-1 transporter (GLUPROASCT1)
   L-Glutamate [extracellular space] + Sodium [extracellular space] + L-Proline [cytosol] → L-Glutamate [cytosol] + Sodium [cytosol] + L-Proline [extracellular space]
   Genes: Slc1a4

374. L-cystine/L-glutamate exchanger (CYSTGLUex)
   L Cystine [extracellular space] + L-Glutamate [cytosol] → L Cystine [cytosol] + L-Glutamate [extracellular space]
   Genes: Slc7a11 and Slc3a2